Stargardt disease
KEGG disease H00819
Also called: Fundus flavimaculatus
Category: Nervous system disease

Stargardt disease (STGD) is the most common type of hereditary macular dystrophy. It is characterized by decreased central vision, atrophy of the macula and underlying retinal pigment epithelium (RPE), and frequent presence of prominent flecks in the posterior pole of the retina. Histopathologically, eyes with STGD reveal abnormal accumulations of lipofuscin in the RPE. To date, several causative genes have been identified.

[Genes]
* (STGD1) ABCA4 (ATP binding cassette subfamily A member 4)
* (STGD3) ELOVL4 (ELOVL fatty acid elongase 4)
* (STGD4) PROM1 (prominin 1)
* (STGD5) RDH8 (retinol dehydrogenase 8)

[Pathways]
* ABC transporters (hsa02010)
* cAMP signaling pathway (hsa04024)
* Fatty acid elongation (hsa00062)
* Biosynthesis of unsaturated fatty acids (hsa01040)

[Networks]
* Cornified envelope formation (nt06545)

[Parent group]
* Macular dystrophy

[Classification]
* Human diseases in ICD-11 classification > 09 Diseases of the visual system > Disorders of the eyeball posterior segment > Disorders of the retina > 9B70  Inherited retinal dystrophies
* Pathway-based classification of diseases > Cellular processes > nt06545  Cornified envelope formation

[Cross-references]
* ICD-11: 9B70
* MeSH: D000080362 C535805 C535521
* OMIM: 248200 600110 603786 621259

[References]
* Koenekoop RK. The gene for Stargardt disease, ABCA4, is a major retinal gene: a mini-review. Ophthalmic Genet 24:75-80 (2003) doi:10.1076/opge.24.2.75.13996
* Allikmets R et al. A photoreceptor cell-specific ATP-binding transporter gene (ABCR) is mutated in recessive Stargardt macular dystrophy. Nat Genet 15:236-46 (1997) PMID:9054934 [STGD1]
* Zhang K et al. A 5-bp deletion in ELOVL4 is associated with two related forms of autosomal dominant macular dystrophy. Nat Genet 27:89-93 (2001) PMID:11138005 [STGD3]
* Michaelides M et al. The PROM1 mutation p.R373C causes an autosomal dominant bull's eye maculopathy associated with rod, rod-cone, and macular dystrophy. Invest Ophthalmol Vis Sci 51:4771-80 (2010) PMID:20393116 [STGD4]
* Zampatti S et al. A Splicing Variant in RDH8 Is Associated with Autosomal Recessive Stargardt Macular Dystrophy. Genes (Basel) 14:1659 (2023) PMID:37628710 [STGD5]
